Type: synthetic organic

Targets:
H3 receptor [HRH3] (agonist, full agonist; pKi 8.3; human; PMID 14640553)
H3 receptor [Hrh3] (antagonist; pKi 8.3; rat; PMID 11714875)
H3 receptor [HRH3] (antagonist; pKi 8.3; human; PMID 11714875)

Ligand: impentamine